Nras (MGI:MGI:97376)
GO-CAM causal activity model. Organism: Mus musculus.

Annotated activities:
- Nras has GTPase activity [author statement supported by traceable reference: PMID 10498879]
- Nras acts causally upstream of or within defense response to protozoan [mutant phenotype: PMID 21444916]
- Nras acts causally upstream of or within Ras protein signal transduction [author statement supported by traceable reference: PMID 10498879]
- Nras acts causally upstream of or within regulation of gene expression [mutant phenotype: PMID 23871832]
- Nras acts causally upstream of or within T cell receptor signaling pathway [mutant phenotype: PMID 21444916]
- Nras acts causally upstream of or within regulation of protein phosphorylation [mutant phenotype: PMID 23871832]
- Nras acts causally upstream of or within positive regulation of type II interferon production [mutant phenotype: PMID 21444916]
- Nras acts causally upstream of or within positive regulation of fibroblast proliferation [mutant phenotype: PMID 23871832]
- Nras acts causally upstream of or within regulation of cell cycle [author statement supported by traceable reference: PMID 10498879]
- Nras acts causally upstream of or within negative regulation of skeletal muscle tissue development [genetic interaction: PMID 20534588]
- Nras has protein-containing complex binding [sequence orthology: PMID 23209302]
Other statements:
- Nras (located in membrane) [direct assay: PMID 10085069]